Organism: Mus musculus

Receptors in cell-cell communication lists:
- Ptgfr (Prostaglandin F2-alpha receptor): listed by MEBOCOST; metabolite receptor
- Slc22a1 (Solute carrier family 22 member 1): listed by MEBOCOST; metabolite transporter
- Slc22a2 (Solute carrier family 22 member 2): listed by MEBOCOST; metabolite transporter

Ligand: Prostaglandin F2a